Text mining of the figure suggests these Homo sapiens genes: MAPK1, RPS3, MAPK14, MAPK9, NFKB1, MAPK11, MAP2K4, MAPK12, MAPK3, MAP2K7, IKBKG, IKBKB, MAPK10, MAP2K6, MAPK8, CHUK, MAP2K3, MAP2K5, NFKBIA, MAPK13

Caption: Regulation of MAPK and NF-κB pathways and their manipulation by bacterial effectors. Bacterial infection triggers PAMP-dependent activation of PRRs at the host cell membrane. Receptor activation triggers MKKK phosphorylation, which in turn activates MAPK pathways and the NF-κB pathway via activation of the IKK complex. IKK phosphorylates IκB, which then becomes polyubiquitinated and removed by proteasomal degradation. Degradation of IκB exposes the NLS on NF-κB, which subsequently undergoes nuclear translocation and binds to κB sites in target promoters to stimulate transcription of genes required for pro-inflammatory responses, such as cytokines and chemokines, and genes involved in cell proliferation. Activation of NF-κB also leads to surface expression of receptors such as CEACAMs, which are hijacked by pathogens to promote their attachment to the host cell surface. Some κB site-containing promoters require RPS3 as a transcriptional co-factor in addition to NF-κB. RPS3 nuclear translocation is dependent on its phosphorylation by IKKβ. Bacterial pathogens manipulate both MAPK and NF-κB pathways either by acting as inhibitors (red boxes) or activators (green box) of individual components.
Paper: Manipulation of kinase signaling by bacterial pathogens. Anne Marie Krachler, et al. J Cell Biol. 2011 Dec 26;195(7):1083-1092. PMC3246894, Figure 1
Pathway figure: Regulation of MAPK and NFKB pathways and their manipulation by bacterial effectors
